Glycosylphosphatidylinositol-N-acetylglucosaminyltransferase complex
Organism: Homo sapiens
Source: HGNC, mainclass

Members (7):
1. DPM2, PIGA, PIGC, PIGH, PIGP, PIGQ, PIGY